Complex: ARP3-WHAMM complex
Species: Homo sapiens
Database: CORUM
Description: WHAMM is required for RhoD-dependent actin reorganization and binds to the Arp2/3 complex. The presence of the Arp2/3 complex in the immunoprecipitates was revealed using antibodies against Arp3A.
Functions: actin cytoskeleton organization
Cell line: HEK293T cell
Purification: coimmunoprecipitation
Reference: PMID 23087206

Subunits (2):
- WHAMM (WASP homolog associated with actin, golgi membranes and microtubules): WASP homolog-associated protein with actin, membranes and microtubules
- ACTR3 (actin related protein 3): Actin-related protein 3
